A biochemical reaction

## Equation
2 Hydrogen + NAD+ + 2 Oxidized ferredoxin <=> 5 H+ + NADH + 2 Reduced ferredoxin

## Compounds
NAD+ (C00003, C21H28N7O14P2)
NADH (C00004, C21H29N7O14P2)
H+ (C00080, H)
Reduced ferredoxin (C00138)
Oxidized ferredoxin (C00139)
Hydrogen (C00282, H2)

## Substrate-product pairs
NAD+ / NADH (RC00001)

The reaction described above: hydrogen:NAD+, ferredoxin oxidoreductase
KEGG reaction R09508

## Enzymes
hydrogenase (NAD+, ferredoxin) (EC 1.12.1.4)

## Cross-references
RHEA: 30282
